One subsystem of iAM_Pf480, a genome-scale metabolic model of Plasmodium falciparum 3D7: 2 reactions and 1 gene.
The model file names no subsystems; reactions are grouped by the subsystem or pathway that their identifiers have in BiGG, VMH, KEGG or MetaCyc, so a group may be only a fragment of its pathway.

- H2O + 1-monoacylglycerol (16:0) → Glycerol + H+ + Hexadecanoate (n-C16:0) in the cytosol. 1-acylglycerol acylhydrolase (16:0), encoded by XL2. MetaNetX MNXR101329.
- H2O + 1-monoacylglycerol (18:0) → Glycerol + H+ + Octadecanoate (n-C18:0) in the cytosol. 1-acylglycerol acylhydrolase (18:0), encoded by XL2. MetaNetX MNXR101330.

Subsystem: Glycerolipid metabolism